Organism: Saccharomyces cerevisiae S288C
EC: 2.2.1.1
General function: Involved in catalytic activity
Specific function: Sedoheptulose 7-phosphate + D-glyceraldehyde 3-phosphate = D-ribose 5-phosphate + D-xylulose 5-phosphate

Reactions:
Xylulose 5-phosphate + D-Ribose 5-phosphate => L-Glyceraldehyde 3-phosphate + D-Sedoheptulose 7-phosphate

Pathways:
Riboneogenesis (PW002511); xylitol degradation (PW002433); Pentose phosphate pathway (ec00030)

Metabolites:
Fructose 6-phosphate; D-Glyceraldehyde 3-phosphate; D-Ribose 5-phosphate; D-Sedoheptulose 7-phosphate; D-Erythrose 4-phosphate; Xylulose 5-phosphate; alpha-D-ribose 5-phosphate; Sedoheptulose 7-phosphate; Beta-D-Fructose 6-phosphate; β-D-fructofuranose 6-phosphate

Gene Ontology:
Function: catalytic activity; transferase activity; transferase activity, transferring aldehyde or ketonic groups; transketolase activity
Process: metabolic process

References:
PMID 7916691, PMID 7900426, PMID 7813418, PMID 14562106

Protein: Transketolase 2 (TKL2, YBR117C, UniProt P33315); also called TK 2